MNXR197993: acetylajmaline esterase

Reaction: 17-O-acetylajmaline (MNXM1371714) + H2O (WATER) = H(+) (MNXM1) + acetate (MNXM26) + Ajmaline (MNXM733616)
Mass and charge balanced.
Compounds:
- 17-O-acetylajmaline (MNXM1371714; metacycM:CPD-8898), C22H28N2O3, charge 0, SMILES CC[C@@H]1[C@@H](O)N2[C@H]3CC45C6=CC=CC=C6N(C)[C@H]4[C@@H]2C[C@H]1C3[C@H]5OC(C)=O
- H2O (WATER; mnx:WATER), H2O, charge 0, SMILES [H]O[H]
- H(+) (MNXM1; mnx:PROTON), H, charge 1, SMILES [H+]
- acetate (MNXM26; chebi:30089), C2H3O2, charge -1, SMILES CC(=O)[O-]
- Ajmaline (MNXM733616; seedM:cpd03951), C20H26N2O2, charge 0, SMILES CC[C@@H]1[C@@H](O)N2[C@H]3C[C@@]45C6=CC=CC=C6N(C)[C@H]4[C@@H]2C[C@H]1C3[C@H]5O
EC numbers: 3.1.1.80 (acetylajmaline esterase)

The same reaction in each source database:
- MetaCyc RXN-8222: 17-O-acetylajmaline + H2O => ajmaline + acetate + H+
